ccz1
Schizosaccharomyces pombe, Gene Ontology annotations (PomBase)

Regulator gene: SPAC1805.10, uncharacterized protein

Targets (1):
- ypt7 (SPBC405.04c), GTPase Ypt7: target of guanyl-nucleotide exchange factor activity, orthology
